ATP-binding Cassette (ABC)
Organism: Homo sapiens
Source: TCDB, family

Members (48):
- ABCA1, ABCA10, ABCA12, ABCA13, ABCA2, ABCA3, ABCA4, ABCA5, ABCA6, ABCA7, ABCA8, ABCA9, ABCB1, ABCB10, ABCB11, ABCB4, ABCB5, ABCB6, ABCB7, ABCB8, ABCB9, ABCC1, ABCC10, ABCC11, ABCC12, ABCC2, ABCC3, ABCC4, ABCC5, ABCC6, ABCC8, ABCC9, ABCD1, ABCD2, ABCD3, ABCD4, ABCE1, ABCF1, ABCF2, ABCF3, ABCG1, ABCG2, ABCG4, ABCG5, ABCG8, CFTR, TAP1, TAP2